# Klf5 (Kruppel-like transcription factor 5)

Organism: Mus musculus
Source: TRRUST v2
Content: regulatory links found by sentence-based text mining and checked by hand

Activated targets (7):
- Vegfa (vascular endothelial growth factor A): PMID 15098654
- Serpine1 (serine (or cysteine) peptidase inhibitor, clade E, member 1): PMID 15098654
- Nos2 (nitric oxide synthase 2, inducible): PMID 15098654
- Egr1 (early growth response 1): PMID 15098654
- Pdgfa (platelet derived growth factor, alpha): PMID 15098654
- Tcl1 (T cell lymphoma breakpoint 1): PMID 18983969
- Runx2 (runt related transcription factor 2): PMID 25205373

Targets, direction not stated (4):
- Nanog (Nanog homeobox): PMID 18653541
- Ltf (lactotransferrin): PMID 10572182
- Mcm2 (minichromosome maintenance complex component 2): PMID 22538816
- Pou5f1 (POU domain, class 5, transcription factor 1): PMID 18653541
